Organism: Plasmodium falciparum 3D7
Source: Malaria Parasite Metabolic Pathways (MPMP)

Proteins in the map:
- Dihydrofolate reductase (EC 1.5.1.3): PF3D7_0417200 (bifunctional dihydrofolate reductase-thymidylate synthase)
- Dihydrofolate synthase (EC 6.3.2.12): PF3D7_1324800 (dihydrofolate synthase/folylpolyglutamate synthase)
- Dihydro-hydroxymethylpterin pyrophosphokinase (EC 2.7.6.3): PF3D7_0810800 (hydroxymethyldihydropterin pyrophosphokinase-dihydropteroate synthase)
- Dihydropteroate synthase (EC 2.5.1.15): PF3D7_0810800 (hydroxymethyldihydropterin pyrophosphokinase-dihydropteroate synthase)
- Serine hydroxymethyl-transferase (EC 2.1.2.1): PF3D7_1235600 (serine hydroxymethyltransferase)
- Thymidylate synthase (EC 2.1.1.45): PF3D7_0417200 (bifunctional dihydrofolate reductase-thymidylate synthase)

This is the pathway Evolution of parasite resistance to antifolates

Category: Drug > Resistance
